Zearalanone
KEGG compound C14754
Also called: (S)-Zearalanone

[Properties]
- Formula: C18H24O5
- Exact mass: 320.1624
- Mol weight: 320.38

[Classification]
- Lipids > PK  Polyketides > PK04 Macrolides and lactone polyketides

[Cross-references]
- CAS: 5975-78-0
- PubChem: 17395752
- NIKKAJI: J398.387K
